iCHOv1_DG44: R Group Synthesis
Organism: Cricetulus griseus
50 reactions.
The model file names no subsystems; reactions are grouped by the subsystem or pathway that their identifiers have in BiGG, VMH, KEGG or MetaCyc, so a group may be only a fragment of its pathway.

reaction | equation | compartment | EC | gene rule | PMID
R group artificial flux | 0.125 CoA [mitochondria] + FADH2 [mitochondria] + Vaccenyl coenzyme A [cytosol] → 1.125 R group 3 Coenzyme A [cytosol] + FAD [mitochondria] | several | - | - | -
R total flux | R group 3 Coenzyme A → Rtotalcoa c | cytosol | - | - | -
R group coenzyme a ligase | Rtotalcoa c + H2O → Rtotal c + CoA + H+ | cytosol | - | - | -
R group to palmitate conversion | Rtotalcoa c ⇌ Palmitoyl-CoA (n-C16:0CoA) | cytosol | - | - | -
R group artificial flux | Palmitoyl-CoA (n-C16:0CoA) → R group 1 Coenzyme A | cytosol | - | - | -
R total flux 3 position | R group 1 Coenzyme A + R group 2 Coenzyme A → 2 Rtotal3coa c | cytosol | - | - | -
R group coenzyme a ligase | Rtotal3coa c + H2O → R total 3 position + CoA + H+ | cytosol | - | - | -
R group to palmitate conversion | Rtotal3coa c ⇌ Palmitoyl-CoA (n-C16:0CoA) | cytosol | - | - | -
R group to palmitate conversion | Rtotal2coa c ⇌ Palmitoyl-CoA (n-C16:0CoA) | cytosol | - | - | -
R total flux | R group 1 Coenzyme A → Rtotalcoa c | cytosol | - | - | -
R group artificial flux | 0.125 CoA [mitochondria] + FADH2 [mitochondria] + Vaccenyl coenzyme A [cytosol] → 1.125 R group 4 Coenzyme A [cytosol] + FAD [mitochondria] | several | - | - | -
R total flux 2 position | R group 2 Coenzyme A + R group 4 Coenzyme A → 2 Rtotal2coa c | cytosol | - | - | -
R group coenzyme a ligase | Rtotal2coa c + H2O → R total 2 position + CoA + H+ | cytosol | - | - | -
R total flux | R group 4 Coenzyme A → Rtotalcoa c | cytosol | - | - | -
R group artificial flux (C16:1) | FADH2 [mitochondria] + Hexadecenoyl-CoA (n-C16:1CoA) [cytosol] → R group 1 Coenzyme A [cytosol] + FAD [mitochondria] | several | - | - | -
R group artificial flux | Tetradecanoyl-CoA (n-C14:0CoA) [cytosol] → 0.875 R group 1 Coenzyme A [cytosol] + 0.125 CoA [mitochondria] | several | - | - | -
R group artificial flux (C18:3, n-3) | 0.125 CoA [mitochondria] + 2 FADH2 [mitochondria] + H+ [mitochondria] + Alpha-Linolenoyl-CoA [cytosol] + NADPH [mitochondria] → 1.125 R group 2 Coenzyme A [cytosol] + 2 FAD [mitochondria] + NADP+ [mitochondria] | several | - | - | -
R total flux | R group 2 Coenzyme A → Rtotalcoa c | cytosol | - | - | -
R group artificial flux | 0.125 CoA [mitochondria] + 2 FADH2 [mitochondria] + H+ [mitochondria] + Gamma-linolenoyl-CoA [cytosol] + NADPH [mitochondria] → 1.125 R group 2 Coenzyme A [cytosol] + 2 FAD [mitochondria] + NADP+ [mitochondria] | several | - | - | -
R group artificial flux | 0.125 CoA [mitochondria] + 2 FADH2 [mitochondria] + 2 H+ [mitochondria] + 2 NADPH [mitochondria] + Stearidonyl coenzyme A [cytosol] → 1.125 R group 2 Coenzyme A [cytosol] + 2 FAD [mitochondria] + 2 NADP+ [mitochondria] | several | - | - | -
R group artificial flux | 0.25 CoA [mitochondria] + Dihomo-gamma-linolenyl coenzyme A [cytosol] + 2 FADH2 [mitochondria] + H+ [mitochondria] + NADPH [mitochondria] → 1.25 R group 2 Coenzyme A [cytosol] + 2 FAD [mitochondria] + NADP+ [mitochondria] | several | - | - | -
R group artificial flux | C20:4-CoA [cytosol] + 0.25 CoA [mitochondria] + 2 FADH2 [mitochondria] + 2 H+ [mitochondria] + 2 NADPH [mitochondria] → 1.25 R group 2 Coenzyme A [cytosol] + 2 FAD [mitochondria] + 2 NADP+ [mitochondria] | several | - | - | -
R group artificial flux | Arachidyl coenzyme A [cytosol] + 0.25 CoA [mitochondria] → 1.25 R group 2 Coenzyme A [cytosol] | several | - | - | -
R group artificial flux | 0.25 CoA [mitochondria] + 3 FADH2 [mitochondria] + 2 H+ [mitochondria] + 2 NADPH [mitochondria] + Timnodonyl coenzyme A [cytosol] → 1.25 R group 2 Coenzyme A [cytosol] + 3 FAD [mitochondria] + 2 NADP+ [mitochondria] | several | - | - | -
R group artificial flux | 0.5 CoA [mitochondria] + Lignocericyl coenzyme A [cytosol] → 1.5 R group 5 Coenzyme A [cytosol] | several | - | - | -
R total flux | R group 5 Coenzyme A → Rtotalcoa c | cytosol | - | - | -
R group artificial flux | Adrenyl coenzyme A [cytosol] + 0.375 CoA [mitochondria] + 2 FADH2 [mitochondria] + 2 H+ [mitochondria] + 2 NADPH [mitochondria] → 1.375 R group 2 Coenzyme A [cytosol] + 2 FAD [mitochondria] + 2 NADP+ [mitochondria] | several | - | - | -
R group artificial flux | 0.125 CoA [mitochondria] + FADH2 [mitochondria] + H+ [mitochondria] + Linoleic coenzyme A [cytosol] + NADPH [mitochondria] → 1.125 R group 2 Coenzyme A [cytosol] + FAD [mitochondria] + NADP+ [mitochondria] | several | - | - | -
R group artificial flux | Clupanodonyl CoA [cytosol] + 0.375 CoA [mitochondria] + 3 FADH2 [mitochondria] + 2 H+ [mitochondria] + 2 NADPH [mitochondria] → 1.375 R group 2 Coenzyme A [cytosol] + 3 FAD [mitochondria] + 2 NADP+ [mitochondria] | several | - | - | -
R group artificial flux | 0.375 CoA [mitochondria] + Docosa-4,7,10,13,16-pentaenoyl coenzyme A [cytosol] + 3 FADH2 [mitochondria] + 2 H+ [mitochondria] + 2 NADPH [mitochondria] → 1.375 R group 2 Coenzyme A [cytosol] + 3 FAD [mitochondria] + 2 NADP+ [mitochondria] | several | - | - | -
R group artificial flux | Cervonyl coenzyme A [cytosol] + 0.375 CoA [mitochondria] + 3 FADH2 [mitochondria] + 3 H+ [mitochondria] + 3 NADPH [mitochondria] → 1.375 R group 2 Coenzyme A [cytosol] + 3 FAD [mitochondria] + 3 NADP+ [mitochondria] | several | - | - | -
R group artificial flux | 0.125 CoA [mitochondria] + Stearoyl-CoA (n-C18:0CoA) [cytosol] → 1.125 R group 3 Coenzyme A [cytosol] | several | - | - | -
R group artificial flux | 0.125 CoA [mitochondria] + FADH2 [mitochondria] + Octadecenoyl-CoA (n-C18:1CoA) [cytosol] → 1.125 R group 3 Coenzyme A [cytosol] + FAD [mitochondria] | several | - | - | -
R group artificial flux | 0.125 CoA [mitochondria] + 2 FADH2 [mitochondria] + Linoelaidyl coenzyme A [cytosol] → 1.125 R group 3 Coenzyme A [cytosol] + 2 FAD [mitochondria] | several | - | - | -
R group artificial flux | FADH2 [mitochondria] + Hexadecenoyl-CoA (n-C16:1CoA) [cytosol] → R group 4 Coenzyme A [cytosol] + FAD [mitochondria] | several | - | - | -
R group artificial flux | 0.125 CoA [mitochondria] + FADH2 [mitochondria] + Octadecenoyl-CoA (n-C18:1CoA) [cytosol] → 1.125 R group 4 Coenzyme A [cytosol] + FAD [mitochondria] | several | - | - | -
R group artificial flux | 0.125 CoA [mitochondria] + 2 FADH2 [mitochondria] + Linoelaidyl coenzyme A [cytosol] → 1.125 R group 4 Coenzyme A [cytosol] + 2 FAD [mitochondria] | several | - | - | -
R group artificial flux | 0.5 CoA [mitochondria] + FADH2 [mitochondria] + Nervonyl coenzyme A [cytosol] → 1.5 R group 4 Coenzyme A [cytosol] + FAD [mitochondria] | several | - | - | -
R group artificial flux | 0.125 CoA [mitochondria] + FADH2 [mitochondria] + Trans-Octadec-2-enoyl-CoA [cytosol] → 1.125 R group 4 Coenzyme A [cytosol] + FAD [mitochondria] | several | - | - | -
R group artificial flux | 0.625 CoA [mitochondria] + Hexacosanoyl CoA n C260CoA [cytosol] → 1.625 R group 5 Coenzyme A [cytosol] | several | - | - | -
R group artificial flux | 0.25 CoA [mitochondria] + Eicosatetranoyl coenzyme A [cytosol] + 2 FADH2 [mitochondria] + 2 H+ [mitochondria] + 2 NADPH [mitochondria] → 1.25 R group 5 Coenzyme A [cytosol] + 2 FAD [mitochondria] + 2 NADP+ [mitochondria] | several | - | - | -
R group artificial flux | 0.5 CoA [mitochondria] + 3 FADH2 [mitochondria] + 2 H+ [mitochondria] + 2 NADPH [mitochondria] + Tetracosapentaenoyl coenzyme A, n-6 [cytosol] → 1.5 R group 5 Coenzyme A [cytosol] + 3 FAD [mitochondria] + 2 NADP+ [mitochondria] | several | - | - | -
R group artificial flux | 0.5 CoA [mitochondria] + 3 FADH2 [mitochondria] + 2 H+ [mitochondria] + 2 NADPH [mitochondria] + Tetracosapentaenoyl coenzyme A, n-3 [cytosol] → 1.5 R group 5 Coenzyme A [cytosol] + 3 FAD [mitochondria] + 2 NADP+ [mitochondria] | several | - | - | -
R group artificial flux | 0.5 CoA [mitochondria] + 2 FADH2 [mitochondria] + 2 H+ [mitochondria] + 2 NADPH [mitochondria] + Tetracosatetraenoyl coenzyme A [cytosol] → 1.5 R group 5 Coenzyme A [cytosol] + 2 FAD [mitochondria] + 2 NADP+ [mitochondria] | several | - | - | -
R group artificial flux | 0.5 CoA [mitochondria] + 3 FADH2 [mitochondria] + 3 H+ [mitochondria] + 3 NADPH [mitochondria] + Tetracosahexaenoyl coenzyme A [cytosol] → 1.5 R group 5 Coenzyme A [cytosol] + 3 FAD [mitochondria] + 3 NADP+ [mitochondria] | several | - | - | -
R group artificial flux | FADH2 [mitochondria] + Trans-Hexadec-2-enoyl-CoA [cytosol] → R group 6 Coenzyme A [cytosol] + FAD [mitochondria] | several | - | - | -
R total flux | R group 6 Coenzyme A → Rtotalcoa c | cytosol | - | - | -
R group to palmitate conversion | Rtotalcoa c ⇌ Palmitoyl-CoA (n-C16:0CoA) | mitochondria | - | - | -
R group to palmitate conversion | Rtotal2coa c ⇌ Palmitoyl-CoA (n-C16:0CoA) | mitochondria | - | - | -
R group to palmitate conversion | Rtotal3coa c ⇌ Palmitoyl-CoA (n-C16:0CoA) | mitochondria | - | - | -